adipocyte plasma membrane-associated protein
KEGG ortholog K21407
Symbol: APMAP

## Functional classification
* KEGG Orthology (KO) > Brite Hierarchies > Protein families: genetic information processing > Membrane trafficking
* Membrane trafficking > Others > Specific organelles associated proteins > Lipid droplets

## Genes in model organisms
* Homo sapiens (human): APMAP
* Mus musculus (house mouse): Apmap
* Drosophila melanogaster (fruit fly): Hmu
* Rattus norvegicus (rat): Apmap
* Danio rerio (zebrafish): apmap, zgc:194209

## References
* Morita M et al. Genomic construct and mapping of the gene for CMAP (leukocystatin/cystatin F, CST7) and identification of a proximal novel gene, BSCv (C20orf3). Genomics 67:87-91 (2000) doi:10.1006/geno.2000.6237
